Organism: Streptococcus uberis (strain ATCC BAA-854 / 0140J)

Member: Putative dihydroorotate dehydrogenase A (fumarate), gene pyrD (SUB1264), UniProt B9DUS7, EC 1.3.98.1
  (S)-dihydroorotate + fumarate = orotate + succinate [RHEA:30059]
  Cofactors: FMN
  Location: Cytoplasm
  Function: Catalyzes the conversion of dihydroorotate to orotate with fumarate as the electron acceptor.

Sub-pathway: (S)-dihydroorotate from bicarbonate
Step 1 of 3: Carbamoyl phosphate synthase large chain, gene carB (SUB0735), UniProt B9DRV7, EC 6.3.4.16, 6.3.5.5
  hydrogencarbonate + L-glutamine + 2 ATP + H2O = carbamoyl phosphate + L-glutamate + 2 ADP + phosphate + 2 H(+) [RHEA:18633]
  hydrogencarbonate + NH4(+) + 2 ATP = carbamoyl phosphate + 2 ADP + phosphate + 2 H(+) [RHEA:18029]
  Cofactors: Mg(2+), Mn(2+)
  Evidence for the pathway: by sequence model
Step 2 of 3: Aspartate carbamoyltransferase catalytic subunit, gene pyrB (SUB0733), UniProt B9DU62, EC 2.1.3.2
  carbamoyl phosphate + L-aspartate = N-carbamoyl-L-aspartate + phosphate + H(+) [RHEA:20013]
  Function: Catalyzes the condensation of carbamoyl phosphate and aspartate to form carbamoyl aspartate and inorganic phosphate, the committed step in the de novo pyrimidine nucleotide biosynthesis pathway.
  Evidence for the pathway: by sequence model

Sub-pathway: UMP from orotate
Step 2 of 2: Orotidine 5'-phosphate decarboxylase, gene pyrF (SUB1025), UniProt B9DUH9, EC 4.1.1.23
  orotidine 5'-phosphate + H(+) = UMP + CO2 [RHEA:11596]
  Function: Catalyzes the decarboxylation of orotidine 5'-monophosphate (OMP) to uridine 5'-monophosphate (UMP).
  Evidence for the pathway: by sequence model

Pathway: UMP biosynthesis via de novo pathway (pyrimidine metabolism) in Streptococcus uberis (strain ATCC BAA-854 / 0140J).
